TRPM8 (Homo sapiens): relations recorded in Comparative Toxicogenomics Database
Gene-to-gene relations here were derived automatically, often by joining two papers through a shared chemical. They need not mean that one gene acts on the other.

TRPM8 controls expression of CDKN1A [PMID 35236803]; SOD2 [PMID 32950532].
TRPM8 has its expression controlled by NOG [PMID 27188386]; PPARA [PMID 19710929].
TRPM8 is affected by 17beta-hydroxy-5alpha-androstan-3-one [PMID 29581250]; 2-[cyclohexyl(oxo)methyl]-3,6,7,11b-tetrahydro-1H-pyrazino[2,1-a]isoquinolin-4-one [PMID 29054683]; 4,4'-sulfonyldiphenol [PMID 31601247]; CGP 52608 [PMID 28238834]; Ca ++ [PMID 29054683]; Rosiglitazone [PMID 25572481]; aflatoxin B1 [PMID 30157460]; all-trans-retinoic acid [PMID 21934132]; allyl isothiocyanate [PMID 29054683]; benzo[a]pyrene [PMID 27901495]; bis(2-ethylhexyl) phthalate [PMID 31163220]; cannabidiolic acid [PMID 27530354]; capsaicin [PMID 29054683]; cyclosporin A [PMID 27989131]; dorsomorphin [PMID 27188386]; enzalutamide [PMID 29581250]; methylmercury chloride [PMID 23179753, 28001369]; paracetamol [PMID 22230336]; permethrin [PMID 37047231]; phenobarbital [PMID 19084549]; pirinixic acid [PMID 19710929]; silicon dioxide [PMID 25895662]; sodium arsenite [PMID 29301061]; temozolomide [PMID 31758290]; testosterone [PMID 33359661].
TRPM8 is affected by trichostatin A [PMID 24935251]; valproic acid [PMID 24383497, 24935251, 26272509, 27188386, 28001369, 29154799 and 1 more].
TRPM8 is in a complex with RORA.